Candidate Homo sapiens genes, from OCR of the figure and alias matching: TF, LRP1, VLDLR

Caption: Signaling and interactions of TF and TFPI. TFPIα binds coreceptors that support its cell‐surface functions. Binding to GPI‐anchored glycosaminoglycan receptors (e.g., glypicans) via the K3 domain mediates membrane association. GPI‐anchored TFPIα or TFPIβ can translocate to sphingolipid‐rich raft domains and caveolae. Binding to receptors involved in internalization and degradation of FXa (e.g., lipoprotein receptor related protein 1 and VLDLR) can modulate cellular responses to various stimuli. TFPIβ is a GPI anchored via its C‐terminal domain and appears to regulate cell‐intrinsic functions of TF, such as immune signaling of FXa in complex with TF‐FVIIa via protease activated receptor (PAR) 2 in the presence of the endothelial protein C receptor (EPCR) or signaling of the TF‐FVIIa associated with integrin receptors via PAR2 after endosomal uptake. a, active; C, carboxy; F, factor; GPI, glycophosphatidylinositol; K, Kunitz; LRP1, low density lipoprotein receptor‐related protein‐1; TF, tissue factor; TFPI, tissue factor pathway inhibitor; VLDLR, very low‐density lipoprotein receptor
Paper: Regulation of coagulation by tissue factor pathway inhibitor: Implications for hemophilia therapy. Alan E. Mast, et al. J Thromb Haemost. 2022 Jun;20(6):1290-1300. PMC9314982, F3
Pathway figure: Coagulation by tissue factor pathway inhibitor: Implications for hemophilia therapy
